Caption: Structure and synthesis of queuosine in bacteria. (A) Structure of aspartyl tRNA with queuosine at the wobble position of the anticodon highlighted in magenta. (B) Pathway for synthesis of queuosine, highlighting the structures of preQ0 and PreQ1.
Paper: Structure and function of preQ1 riboswitches. Catherine D. Eichhorn, et al. Biochim Biophys Acta. ;1839(10):939-950. PMC4177978, F1
Pathway figure: Structure and synthesis of queuosine in bacteria
